AHI1: innate immunity interactions
Curated in InnateDB. Organism: Homo sapiens.

- EGR1 interacts with AHI1 (physical association; AHI1 dna). chromatin immunoprecipitation array, monocyte, peripheral blood, PMID 19374776